Set: BERR_FUNCTIONALLY-ESSENTIAL_GAMETOPHYTE-DEVELOPMENT_DN
Species: Arabidopsis thaliana
Database: PlantGSEA
Description: Downregulated Genes in sdg2-1 That Are Known to Be Functionally Essential for Gametophyte Development (Table 2 PubmedID:21037105)

Histone H3 lysine 4 trimethylation (H3K4me3) is abundant in euchromatin and is in general associated with transcriptional activation in eukaryotes. Although some Arabidopsis thaliana SET DOMAIN GROUP (SDG) genes have been previously shown to be involved in H3K4 methylation, they are unlikely to be responsible for global genome-wide deposition of H3K4me3. Most strikingly, sparse knowledge is currently available about the role of histone methylation in gametophyte development. In this study, we show that the previously uncharacterized SDG2 is required for global H3K4me3 deposition and its loss of function causes wide-ranging defects in both sporophyte and gametophyte development. Transcriptome analyses of young flower buds have identified 452 genes downregulated by more than twofold in the sdg2-1 mutant; among them, 11 genes, including SPOROCYTELESS/NOZZLE (SPL/NZZ) and MALE STERILITY1 (MS1), have been previously shown to be essential for male and/or female gametophyte development. We show that both SPL/NZZ and MS1 contain bivalent chromatin domains enriched simultaneously with the transcriptionally active mark H3K4me3 and the transcriptionally repressive mark H3K27me3 and that SDG2 is specifically required for the H3K4me3 deposition. Our data suggest that SDG2-mediated H3K4me3 deposition poises SPL/NZZ and MS1 for transcriptional activation, forming a key regulatory mechanism in the gene networks responsible for gametophyte development
Authors: Liming Lai and Xijin Ge
Collection: Literature

Genes (11):
BT3, DUO1, DYT1, EDA31, EDA5, MEE65, MS1, MS2, MYB80, MYB99, SPL
